Text mining of the figure suggests these Homo sapiens genes: TDO2, IDO2, ID1, ID2, KMO, QPRT

Caption: The three main enzymes: indoleamine 2,3-dioxygenase (IDO-1), kynurenine 3-monooxygenase (KMO) and quinolinate phosphoribosyltransferase (QPRT) are shown abbreviated in bold italics whilst the main metabolites measured in this study are written in bold.
Paper: Expression of the Kynurenine Pathway in Human Peripheral Blood Mononuclear Cells: Implications for Inflammatory and Neurodegenerative Disease. Simon P. Jones, et al. PLoS One. 2015;10(6):e0131389. PMC4482723, F1
Pathway figure: Expression of the Kynurenine Pathway in Human Peripheral Blood Mononuclear Cells: Implications for Inflammatory and Neurodegenerative Disease
